MNXR131574: reaction in the MetaNetX namespace

Reaction: D-glucose 6-phosphate + D-glucopyranose 1-phosphate + 2 phosphate = 2 glucose-1,6-bisphosphate + H2O
Not balanced or not checked.
Compounds:
- D-glucose 6-phosphate (MNXM1364111; chebi:61548), C6H11O9P, charge -2, SMILES O=P([O-])([O-])OC[C@H]1OC(O)[C@H](O)[C@@H](O)[C@@H]1O
- D-glucopyranose 1-phosphate (MNXM1364212; chebi:57629), C6H11O9P, charge -2, SMILES O=P([O-])([O-])OC1O[C@H](CO)[C@@H](O)[C@H](O)[C@H]1O
- phosphate (MNXM9; chebi:43474), HO4P, charge -2, SMILES [H]OP(=O)([O-])[O-]
- glucose-1,6-bisphosphate (MNXM162819; metacycM:GLUCOSE-16-DIPHOSPHATE), C6H10O12P2, charge -4, SMILES O=P([O-])([O-])OC[C@H]1OC(OP(=O)([O-])[O-])[C@H](O)[C@@H](O)[C@@H]1O
- H2O (WATER; mnx:WATER), H2O, charge 0, SMILES [H]O[H]
EC numbers: 3.1.3

The same reaction in each source database:
- SABIO-RK 12896: H2O + 2 Glucose 1,6-bisphosphate = 2 Phosphate + Glucose 6-phosphate + Glucose 1-phosphate
